Organism: Homo sapiens

Complexes listed under this subunit:
- [this subunit] x2 [PDB; PDB:6rz5]

Subunit: CYSLTR1